glyoxal + H2O = glycolate + H(+)
Rhea reaction RHEA:51672

Left side:
- glyoxal: CHEBI:34779; formula C2H2O2, charge 0; SMILES O=CC=O
- H2O [water]: CHEBI:15377; formula H2O, charge 0; SMILES O
Right side:
- glycolate: CHEBI:29805; formula C2H3O3, charge -1; SMILES O=C([O-])CO
- H(+) [hydron]: CHEBI:15378; formula H, charge 1; SMILES [H+]
Reaction SMILES (left to right): [H]C(=O)C([H])=O.[H]O[H]>>O=C([O-])CO.[H+]
Status: approved, chemically balanced.
Cross-references: EcoCyc RXN0-7173; MetaCyc RXN0-7173

Enzymes curated in Swiss-Prot (3 proteins, 3 organisms):
- Escherichia coli (strain K12): elbB, Glyoxalase ElbB (P0ABU5; experimental; PMID:26678554)
- Klebsiella oxytoca: elbB, Putative glyoxalase ElbB (Q48464; by similarity)
- Shigella flexneri: elbB, Glyoxalase ElbB (P0ABU6; by similarity)

Literature: PMID:26678554
